# (4aR,10bS)-Normaritidine <=> Crinine
KEGG reaction R08439

Equation
(4aR,10bS)-Normaritidine <=> Crinine

Compounds
Crinine (C12162, C16H17NO3)
(4aR,10bS)-Normaritidine (C21635, C16H19NO3)

Pathways
Isoquinoline alkaloid biosynthesis (map00950)
Biosynthesis of secondary metabolites (map01110)

Comment
unclear reaction
Amaryllidaceae alkaloid
